Siglecf (MGI:MGI:2681107)
Organism: Mus musculus
Type: Gene Ontology causal activity model

Annotated activities:
- Siglecf has monosaccharide binding [direct assay: PMID 15048729]